Reaction catalysed:
- 2 Fe(III)-[cytochrome c] + glycine + H2O = 2 Fe(II)-[cytochrome c] + glyoxylate + NH4(+) + 2 H(+)
Rhea reactions: 2 Fe(III)-[cytochrome c] + glycine + H2O = 2 Fe(II)-[cytochrome c] + glyoxylate + NH4(+) + 2 H(+) (RHEA:16909)

This is EC 1.4.2.1, glycine dehydrogenase (cytochrome).
Other names: glycine-cytochrome c reductase
Class: Oxidoreductases (EC 1.-.-.-) > Acting on the CH-NH2 group of donors (EC 1.4.-.-) > With a cytochrome as acceptor (EC 1.4.2.-)
